# glyphosate oxidoreductase
EC 1.5.3.23
Class: Oxidoreductases > Acting on the CH-NH group of donors > With oxygen as acceptor
Systematic name: glyphosate oxidoreductase (aminomethylphosphonate-forming)
Also called: gox (gene name)

Reaction
* 2 glyphosate + O2 = 2 aminomethylphosphonate + 2 glyoxylate

Reactions in KEGG
* 2 Glyphosate + Oxygen <=> 2 1-Aminomethylphosphonic acid + 2 Glyoxylate (R11486)

Substrates
* glyphosate; O2

Products
* aminomethylphosphonate; glyoxylate

Comment
* The enzyme, characterized from the bacterium Ochrobactrum sp. G-1, contains an FAD cofactor. The catalytic cycle starts with a reduction of the FAD cofactor by one molecule of glyphosate, yielding reduced FAD and a Schiff base of aminomethylphosphonate with glyoxylate that is hydrolysed to the single components. The reduced FAD is reoxidized by oxygen, generating water and an oxygenated flavin intermediate, which catalyses the oxygenation of a second molecule of glyphosate, forming the second pair of aminomethylphosphonate and glyoxylate.

History
* EC 1.5.3.23 created 2016

References
* Barry G F and Kishore G M. Glyphosate tolerant plants. US patent US5463175 A (1995)
* Sviridov AV et al. Distribution of glyphosate and methylphosphonate catabolism systems in soil bacteria Ochrobactrum anthropi and Achromobacter sp. Appl Microbiol Biotechnol 93:787-96 (2012) PMID:21789492
